MNXR161034: Phospholipase A2(C20:4,C20:4)

Reaction: Lysophosphatidyl ethanolamine(plasmodium,C20:4) (MNXM1093309) + (5Z,8Z,11Z,14Z)-eicosatetraenoate (MNXM1107770) = Phosphatidyl ethanolamine(plasmodium,C20:4,C20:4) (MNXM1093928) + H2O (WATER)
Not balanced or not checked.
Compounds:
- Lysophosphatidyl ethanolamine(plasmodium,C20:4) (MNXM1093309; biggM:lpe_pf_20_4)
- (5Z,8Z,11Z,14Z)-eicosatetraenoate (MNXM1107770; chebi:32395), C20H31O2, charge -1, SMILES CCCCC/C=C\C/C=C\C/C=C\C/C=C\CCCC(=O)[O-]
- Phosphatidyl ethanolamine(plasmodium,C20:4,C20:4) (MNXM1093928; biggM:pe_pf_20_4_20_4)
- H2O (WATER; mnx:WATER), H2O, charge 0, SMILES [H]O[H]

The same reaction in each source database:
- BiGG PLA2_1_20_4_20_4 (Phospholipase A2(C20:4,C20:4)): H+ + Arachidonic acid + Lysophosphatidyl ethanolamine(plasmodium,C20:4) = H2O H2O + Phosphatidyl ethanolamine(plasmodium,C20:4,C20:4)
